A drug

Properties
* Formula: C11H16ClN5. HCl
* Exact mass: 289.0861
* Mol weight: 290.19

Efficacy
* Antimalarial

Targets
* dihydrofolate reductase

Pathways of the targets
* Pyrimidine metabolism (ko00240)
* One carbon pool by folate (ko00670)
* Folate biosynthesis (ko00790)

Metabolism
* Enzyme: CYP2C19

Class
* Antiparasitic
* DG01932  Antifolate, antiprotozoal
* Metabolizing enzyme substrate
* DG01639  CYP2C19 substrate

The drug described above: Proguanil hydrochloride (JAN/USP)
KEGG drug D02487
Also called: Chloroguanide hydrochloride; Paludrine (TN)

Classification
* Anatomical Therapeutic Chemical (ATC) classification > P ANTIPARASITIC PRODUCTS, INSECTICIDES AND REPELLENTS > P01 ANTIPROTOZOALS > P01B ANTIMALARIALS > P01BB Biguanides > P01BB01 Proguanil
* Drug groups > Antiparasitic > DG01932  Antifolate, antiprotozoal > DG01018  Proguanil
* Drug groups > Metabolizing enzyme substrate > DG01639  CYP2C19 substrate > DG01018  Proguanil
* Antimicrobials > Antiparasitics > Antmalarials > Biguanide
* Drug metabolizing enzymes and transporters [br08309.html] > Drug metabolizing enzymes

Comment
* Biguanide
* ATC code: P01BB01
* Chemical structure group: DG01018
* Product (mixture): D02472<JP/US>

Cross-references
* CAS: 637-32-1
* PubChem: 17396666
* LigandBox: D02487
